Reaction: UDP + 2'-[O-(beta-D-glucopyranosyl)]-tylosin + H(+) = UDP-alpha-D-glucose + tylosin
Mass and charge balanced.

The same reaction in each source database:
- MetaCyc: UDP-alpha-D-glucose + tylosin => 2'-[O-(beta-D-glucopyranosyl)]-tylosin + UDP + H+
- ModelSEED: UDP-glucose + Tylosin = UDP + 2'-[O-(beta-D-glucopyranosyl)]-tylosin

Names: tylosin 2'-glucosyltransferase
EC numbers: 2.4.1
Source identifiers: MetaCyc RXN-15073, ModelSEED rxn45698
MetaNetX MNXR143933
